3-Hexaprenyl-4,5-dihydroxybenzoate (cpd03092) in ModelSEED biochemistry

formula C37H53O4, charge -1, mass 561.0; SMILES CC(C)=CCC/C(C)=C/CC/C(C)=C/CC/C(C)=C/CC/C(C)=C/CC/C(C)=C/Cc1cc(C(=O)[O-])cc(O)c1O; InChIKey VEPICJBQCOUQPI-IRVXXIIISA-M

Synonyms: 3,4-dihydroxy-5-all-trans-hexaprenylbenzoate; 3-(3,7,11,15,19,23-hexamethyltetracosa-2,6,10,14,18,22-hexaenyl) -4,5-dihydroxy-benzoic acid; 3-all trans-hexaprenyl-4,5-dihydroxybenzoate; 3-[(2E,6E,10E,14E,18E)-3,7,11,15,19,23-hexamethyltetracosa-2,6,10,14,18,22-hexaen-1-yl]-4,5-dihydroxybenzoate; 3-hexaprenyl-4,5-dihydroxybenzoate anion; 3-hexaprenyl-4,5-dihydroxybenzoate(1-); 3-hexaprenyl-4-,5-dihydroxybenzoic acid

KEGG C05200; MetaCyc 3-HEXAPRENYL-45-DIHYDROXYBENZOATE, CPD-21768; ChEBI 58373; BiGG 3dh5hpb

Formed in:
- CO2 + 2-Hexaprenylphenol => 3-Hexaprenyl-4,5-dihydroxybenzoate (rxn03225, EC 4.1.1.-)
- O2 + 3-Hexaprenyl-4-hydroxybenzoate => 3-Hexaprenyl-4,5-dihydroxybenzoate (rxn04679)
- 3-Hexaprenyl-4,5-dihydroxybenzoate [inside] <=> 3-Hexaprenyl-4,5-dihydroxybenzoate [outside] (rxn13199)
- 0.5 O2 + 3-Hexaprenyl-4-hydroxybenzoate => 3-Hexaprenyl-4,5-dihydroxybenzoate (rxn13204)
- NADPH + O2 + H+ + 3-Hexaprenyl-4-hydroxybenzoate => H2O + NADP + 3-Hexaprenyl-4,5-dihydroxybenzoate (rxn26747, EC 1.14.13.-)
- O2 + 2 H+ + 3-Hexaprenyl-4-hydroxybenzoate + 2 Reduced-ferredoxins <=> H2O + 3-Hexaprenyl-4,5-dihydroxybenzoate + 2 Oxidized-ferredoxins (rxn42189, EC 1.14.15.M7)
- Protocatechuate + all-trans-Hexaprenyl diphosphate => PPi + 3-Hexaprenyl-4,5-dihydroxybenzoate (rxn43421)
- O2 + 2 H+ + 3-Hexaprenyl-4-hydroxybenzoate + 2 reduced [2Fe-2S]-[ferredoxin] <=> H2O + 3-Hexaprenyl-4,5-dihydroxybenzoate + 2 oxidized [2Fe-2S]-[ferredoxin] (rxn49343)
- O2 + 5 H+ + 3-hexaprenyl-4-amino-5-hydroxybenzoate + 4 reduced [2Fe-2S]-[ferredoxin] <=> H2O + NH3 + 3-Hexaprenyl-4,5-dihydroxybenzoate + 4 oxidized [2Fe-2S]-[ferredoxin] (rxn54460)
- O2 + 5 H+ + 4 Reduced-ferredoxins + 3-hexaprenyl-4-amino-5-hydroxybenzoate <=> H2O + NH3 + 3-Hexaprenyl-4,5-dihydroxybenzoate + 4 Oxidized-ferredoxins (rxn59017)
Consumed in:
- S-Adenosyl-L-methionine + 3-Hexaprenyl-4,5-dihydroxybenzoate <=> S-Adenosyl-homocysteine + H+ + 3-Hexaprenyl-4-hydroxy-5-methoxybenzoate (rxn03224, EC 2.1.1.114)